P-body
Organism: Homo sapiens
Source: UniProt location, location

Members (67):
1. AGO1, AGO2, AGO3, AGO4, AJUBA, APOBEC3D, APOBEC3F, APOBEC3G, APOBEC3H, C9orf72, CARHSP1, CNOT1, CNOT3, CNOT7, CNOT9, CPEB1, CSDE1, DCP1A, DCP2, DDX6, DIS3L2, EDC3, EDC4, EIF4E, EIF4E2, EIF4ENIF1, ELAVL1, FAM184A, GARRE1, HAX1, IGF2BP1, IGF2BP2, IGF2BP3, ISG20, LIMD1, LIN28A, LSM1, LSM14A, MEX3A, MEX3B, MOV10, NANOS2, NANOS3, NBDY, PAN2, PAN3, PATL1, PNRC2, PUM1, RBPMS
2. RC3H1, RC3H2, SHFL, TNRC6A, TNRC6B, TRIM21, TRIM71, UPF1, WTIP, YBX1, YTHDF1, YTHDF2, YTHDF3, ZC3H12A, ZC3H12D, ZFP36, ZFP36L1